Relations of Homo sapiens SEMA6D in Comparative Toxicogenomics Database, through Pathway Commons
This database curates links between chemicals and genes. Its gene-to-gene pairs are inferred by rule, often only because both genes are linked to the same chemical, so the cited papers may not show a direct effect.

SEMA6D has its expression controlled by NOG [PMID 27188386].
SEMA6D is affected by (-)-epigallocatechin 3-gallate [PMID 22079256]; 17beta-estradiol [PMID 31614463]; 17beta-hydroxy-5alpha-androstan-3-one [PMID 29581250]; Aflatoxin B2 alpha [PMID 30157460]; Arsenic Trioxide [PMID 26705709]; CGP 52608 [PMID 28238834]; FR900359 [PMID 37730182]; Silver [PMID 26551752]; aflatoxin B1 [PMID 27153756]; all-trans-retinoic acid [PMID 21934132, 23724009]; antimycin A [PMID 33512557]; arsenite(3-) [PMID 23974009]; avobenzone [PMID 31016361]; azoxystrobin [PMID 33512557]; belinostat [PMID 26272509]; benzo[a]pyrene [PMID 27901495]; benzo[a]pyrene diol epoxide I [PMID 20382639]; benzo[e]pyrene [PMID 30157460]; bisphenol A [PMID 31601247]; calcitriol [PMID 16002434]; cannabidiol [PMID 27918106]; carbamazepine [PMID 25979313]; dorsomorphin [PMID 27188386]; doxorubicin [PMID 29803840]; entinostat [PMID 27188386].
SEMA6D is affected by ethyl methanesulfonate [PMID 23649840]; fenpyroximate [PMID 33512557]; formaldehyde [PMID 28937961]; fulvestrant [PMID 31601247]; lead(0) [PMID 28903495]; melphalan [PMID 22363485]; methapyrilene [PMID 30157460]; methyl methanesulfonate [PMID 23649840]; methylmercury chloride [PMID 28001369, 34089799]; nickel atom [PMID 24768652, 25583101]; nickel sulfate [PMID 22714537]; panobinostat [PMID 26272509, 27188386]; picoxystrobin [PMID 33512557]; potassium chromate [PMID 22079256]; pyrimidifen [PMID 33512557]; rotenone [PMID 33512557]; sodium arsenite [PMID 22714537]; sunitinib [PMID 31533062]; tebufenpyrad [PMID 33512557]; triadimefon [PMID 26705709]; trichostatin A [PMID 24935251]; valproic acid [PMID 23179753, 25979313]; vorinostat [PMID 27188386].
SEMA6D is in a complex with RORA.